RHEA:51852: (9Z,12Z)-octadecadienoate(out) + ATP(in) + CoA(in) + H(+)(out) = (9Z,12Z)-octadecadienoyl-CoA(in) + AMP(in) + diphosphate(in) + H(+)(in)

Left side:
- (9Z,12Z)-octadecadienoate [linoleate] (outside): CHEBI:30245; formula C18H31O2, charge -1; SMILES CCCCC/C=C\C/C=C\CCCCCCCC(=O)[O-]
- ATP [ATP(4−)] (inside): CHEBI:30616; formula C10H12N5O13P3, charge -4; SMILES Nc1ncnc2c1ncn2[C@@H]1O[C@H](COP(=O)([O-])OP(=O)([O-])OP(=O)([O-])[O-])[C@@H](O)[C@H]1O
- CoA [coenzyme A(4−)] (inside): CHEBI:57287; formula C21H32N7O16P3S, charge -4; SMILES CC(C)(COP(=O)([O-])OP(=O)([O-])OC[C@H]1O[C@@H](n2cnc3c(N)ncnc32)[C@H](O)[C@@H]1OP(=O)([O-])[O-])[C@@H](O)C(=O)NCCC(=O)NCCS
- H(+) [hydron] (outside): CHEBI:15378; formula H, charge 1; SMILES [H+]
Right side:
- (9Z,12Z)-octadecadienoyl-CoA [linoleoyl-CoA(4−)] (inside): CHEBI:57383; formula C39H62N7O17P3S, charge -4; SMILES CCCCC/C=C\C/C=C\CCCCCCCC(=O)SCCNC(=O)CCNC(=O)[C@H](O)C(C)(C)COP(=O)([O-])OP(=O)([O-])OC[C@H]1O[C@@H](n2cnc3c(N)ncnc32)[C@H](O)[C@@H]1OP(=O)([O-])[O-]
- AMP [adenosine 5'-monophosphate(2−)] (inside): CHEBI:456215; formula C10H12N5O7P, charge -2; SMILES Nc1ncnc2c1ncn2[C@@H]1O[C@H](COP(=O)([O-])[O-])[C@@H](O)[C@H]1O
- diphosphate [diphosphate(3−)] (inside): CHEBI:33019; formula HO7P2, charge -3; SMILES O=P([O-])([O-])OP(=O)([O-])O
- H(+) [hydron] (inside): CHEBI:15378; formula H, charge 1; SMILES [H+]
Reaction SMILES (left to right): CCCCC/C=C\C/C=C\CCCCCCCC(=O)[O-].NC1=NC=NC2=C1N=CN2[C@@H]1O[C@H](COP(=O)([O-])OP(=O)([O-])OP(=O)([O-])[O-])[C@@H](O)[C@H]1O.CC(C)(COP(=O)([O-])OP(=O)([O-])OC[C@H]1O[C@@H](N2C=NC3=C2N=CN=C3N)[C@H](O)[C@@H]1OP(=O)([O-])[O-])[C@@H](O)C(=O)NCCC(=O)NCCS.[H+]>>CCCCC/C=C\C/C=C\CCCCCCCC(=O)SCCNC(=O)CCNC(=O)[C@H](O)C(C)(C)COP(=O)([O-])OP(=O)([O-])OC[C@H]1O[C@@H](N2C=NC3=C2N=CN=C3N)[C@H](O)[C@@H]1OP(=O)([O-])[O-].NC1=NC=NC2=C1N=CN2[C@@H]1O[C@H](COP(=O)([O-])[O-])[C@@H](O)[C@H]1O.O=P([O-])([O-])OP(=O)([O-])O.[H+]
Status: approved, transport across a membrane, chemically balanced.
Specific form of: a fatty acid(out) + ATP(in) + CoA(in) + H(+)(out) = a fatty acyl-CoA(in) + AMP(in) + diphosphate(in) + H(+)(in) (RHEA:51580)
